# References for The Hyperbranched Polymer-Based Proton Transporter (HPPH3) Family (TC 1.D.320)

Li, C., Y. Wu, S. Bao, Z. Xu, J. Yan, H. Li, X. Yu, Z. Weng, J. Xu, T. Wang, Y. Zhou, T. Yan, Y. Yan, and J. Liu. (2025). Hyperbranched Polymer-Based Multipath Proton Transmembrane Transport System with Redox-Switchable Characteristics for Cancer Cell Apoptosis. Angew Chem Int Ed Engl 64: e202500986.